MNXR96327: R R butanediol dehydrogenase

Reaction: NADH + H(+) + (R)-acetoin = (R,R)-butane-2,3-diol + NAD(+)
Mass and charge balanced.
EC numbers: 1.1.1.4 ((R,R)-butanediol dehydrogenase)

The same reaction in each source database:
- BiGG BTDD_RR (R R butanediol dehydrogenase): H+ + Nicotinamide adenine dinucleotide - reduced + R  Acetoin C4H8O2 = Nicotinamide adenine dinucleotide + R R  2 3 Butanediol C4H10O2
- KEGG R02946 ((R,R)-butane-2,3-diol:NAD+ oxidoreductase): (R,R)-Butane-2,3-diol + NAD+ <=> (R)-Acetoin + NADH + H+
- MetaCyc RR-BUTANEDIOL-DEHYDROGENASE-RXN: (R,R)-2,3-butanediol + NAD+ <=> (R)-acetoin + NADH + H+
- Rhea 24340: (R,R)-butane-2,3-diol + NAD(+) = (R)-acetoin + NADH + H(+)
- SABIO-RK 2802: NAD+ + (R,R)-Butane-2,3-diol = NADH + H+ + (R)-Acetoin
- ModelSEED rxn39373 ((R,R)-Butane-2,3-diol:NAD+ oxidoreductase): NAD + BDOH = NADH + H+ + (R)-Acetoin
- VMH BTDD_RR: Nicotinamide adenine dinucleotide + R_R__2_3_Butanediol => h + Nicotinamide adenine dinucleotide - reduced + (R)-Acetoin
